Organism: Mus musculus
Source: miRTarBase
Content: experimentally tested microRNA to target interactions; genes are those of the organism named

Repressed targets with strong evidence (2):
- Ldha (lactate dehydrogenase A): Immunohistochemistry, Luciferase reporter assay, qRT-PCR, Western blot; PMID 27458165
- Scn2b (sodium channel, voltage-gated, type II, beta): Luciferase reporter assay, Western blotting, Microarray, Northern blotting, Immunoprecipitaion (IP), qRT-PCR; PMID 32124967

microRNA: mmu-miR-449a-3p
